polyprenal reductase
EC 1.3.1.94
Class: Oxidoreductases > Acting on the CH-CH group of donors > With NAD+ or NADP+ as acceptor
Systematic name: dolichal:NADP+ 2,3-oxidoreductase
Also called: SRD5A3 (gene name); DFG10 (gene name); polyprenol reductase (incorrect); ditrans,polycis-dolichol:NADP+ 2,3-oxidoreductase (incorrect)

Reaction:
- a dolichal + NADP+ = a ditrans,polycis-polyprenal + NADPH + H+

Reactions in KEGG:
- Dolichal + NADP+ <=> ditrans,polycis-Polyprenal + NADPH + H+ (R13444)
- Dolichol + NADP+ <=> Polyprenol + NADPH + H+ (R12299)

Substrates:
- dolichal; NADP+

Products:
- ditrans,polycis-polyprenal; NADPH; H+

Pathways:
- N-Glycan biosynthesis (map00510)
- Metabolic pathways (map01100)

Comment:
- The enzyme, isolated from human fetal brain tissue but present in all eukaryotes, catalyses the reduction of the terminal double bond next to the aldehyde group in ditrans,polycis-polyprenal, as part of the pathway that produces dolichol. In mammalian cells dolichols are predominantly 18-21 isoprene units in length.

Orthologs:
- 3-oxo-5-alpha-steroid 4-dehydrogenase 3 / polyprenol reductase (SRD5A3, K12345): human SRD5A3; budding yeast DFG10; Arabidopsis AT1G72590, AT2G16530

History:
- EC 1.3.1.94 created 2012, modified 2024

References:
- Sagami H et al. Formation of dolichol from dehydrodolichol is catalyzed by NADPH-dependent reductase localized in microsomes of rat liver. J Biol Chem 268:10109-13 (1993) PMID:8486680
- Cantagrel V et al. SRD5A3 is required for converting polyprenol to dolichol and is mutated in a congenital glycosylation disorder. Cell 142:203-17 (2010) PMID:20637498
- Wilson MP et al. A pseudoautosomal glycosylation disorder prompts the revision of dolichol biosynthesis. Cell 187:3585-3601.e22 (2024) PMID:38821050
